Organism: Escherichia coli K-12 MG1655
Source: RegulonDB 14.5
Location: 1092876-1094234, forward strand
Promoter sequences: the transcription start is the capital letter

Genes in order:
1. dgcT (b1025): probable diguanylate cyclase DgcT

Transcription units:
- dgcT, from promoter ycdTp (sigma70), start -35 from dgcT, sequence ttgtttgtgggcggaatttcatattgacaacagtacagttcttatatctattaataatagAaagggatctacaacctacag; repressed by carbon storage regulator CsrA. Strong evidence, PMID 18713317.

Operon: ycdT
